SynGO synapse annotation of Adam10
GO-CAM causal activity model. Organism: Rattus norvegicus.
Rationale: Fig.2: colocalization of ADAM10 with PSD-95 asnd Shank, not with synaptophysin. Fig.4-5: ADAM10 translocates into dendritic spine upon NMDA-R activation. Note: ADAM10 has TM domain, but exeriments do not show membrane localization. Therefore, only **postsynapse** annotation is made.. Experimental description: Experiments with cultured neurons are from **rat**. These experiments are featured in Fig.2,4, and 5. literal M&M: "CELL CULTURES AND TRANSFECTION. Hippocampal neuronal cultures were prepared from embryonic day 18 (E18) to E19 rat hippocampi as described previously."
Gene products: Adam10

Annotated activities:
1. activity of Adam10 [cell-based assay, confocal microscopy, immunodetection assay: PMID 17301176]
   occurs in: postsynapse (part of glutamatergic synapse (part of hippocampal formation)) [PMID 17301176]